mSin3A corepressor complex
Homo sapiens, CORUM

Three other subunits of the complex were found in the analysis, which have not been further characterized: p250, p180, p30.

Synonyms: mSin3A complex
Functions: DNA binding; histone deacetylase activity; nucleus; DNA topological change; protein deacetylation; negative regulation of DNA-templated transcription; chromosome organization
Cell line: U937 cells, Jurkat T cells
Purification: anti bait coimmunoprecipitation
Reference: PMID 9150133

Subunits (5):
- HDAC1 (histone deacetylase 1): Histone deacetylase 1
- HDAC2 (histone deacetylase 2): Histone deacetylase 2
- RBBP4 (RB binding protein 4, chromatin remodeling factor): Histone-binding protein RBBP4
- RBBP7 (RB binding protein 7, chromatin remodeling factor): Histone-binding protein RBBP7
- SIN3A (SIN3 transcription regulator family member A): Paired amphipathic helix protein Sin3a
